DAB2IP: pathway-derived functional interactions
Reactome functional interaction network. Organism: Homo sapiens.

- DAB2IP is functionally linked, without direction, to [same complex, shared input] HRAS, KRAS, NRAS.